trichloroethene,NADPH:oxygen oxidoreductase (RH-hydroxylating or -epoxidizing)
KEGG reaction R07099

Equation
Trichloroethene + NADPH + Oxygen + H+ <=> Chloral + NADP+ + H2O

Compounds
  H2O (C00001, H2O)
  NADPH (C00005, C21H30N7O17P3)
  NADP+ (C00006, C21H29N7O17P3)
  Oxygen (C00007, O2)
  H+ (C00080, H)
  Trichloroethene (C06790, C2HCl3)
  Chloral (C14866, C2HCl3O)

Substrate-product pairs
  NADPH / NADP+ (RC00001)
  Trichloroethene / Chloral (RC01733)

Pathways
  Metabolism of xenobiotics by cytochrome P450 (map00980)

Enzymes
  unspecific monooxygenase (EC 1.14.14.1)
  (EC 1.14.14.-)

Orthologs
  cytochrome P450 family 1 subfamily A1 (CYP1A1, K07408): human CYP1A1
  cytochrome P450 family 1 subfamily A2 (CYP1A2, K07409): human CYP1A2
  cytochrome P450 family 2 subfamily E1 (CYP2E1, K07415): human CYP2E1

Comment
  CYP2E1, CYP2F2/4, CYP2B1, CYP1A1/2
